MNXR154503: 1-Octadecanoyl-sn-glycerol-3-phosphate O-acyltransferase (C16:0) (CoA Substrate)

Reaction: 1-octadecanoyl-2-hexadecanoyl-sn-glycerol-3-phosphate + CoA = hexadecanoyl-CoA + 1-octadecanoyl-sn-glycero-3-phosphate
Not balanced or not checked.
Compounds:
- 1-octadecanoyl-2-hexadecanoyl-sn-glycerol-3-phosphate (MNXM1093545; biggM:pa180160)
- CoA (MNXM727276; chebi:57287), C21H32N7O16P3S, charge -4, SMILES CC(C)(COP(=O)([O-])OP(=O)([O-])OC[C@H]1O[C@@H](N2C=NC3=C2N=CN=C3N)[C@H](O)[C@@H]1OP(=O)([O-])[O-])[C@@H](O)C(=O)NCCC(=O)NCCS
- hexadecanoyl-CoA (MNXM1106160; chebi:57379), C37H62N7O17P3S, charge -4, SMILES CCCCCCCCCCCCCCCC(=O)SCCNC(=O)CCNC(=O)[C@H](O)C(C)(C)COP(=O)([O-])OP(=O)([O-])OC[C@H]1O[C@@H](N2C=NC3=C2N=CN=C3N)[C@H](O)[C@@H]1OP(=O)([O-])[O-]
- 1-octadecanoyl-sn-glycero-3-phosphate (MNXM734212; chebi:74565), C21H41O7P, charge -2, SMILES CCCCCCCCCCCCCCCCCC(=O)OC[C@@H](O)COP(=O)([O-])[O-]

The same reaction in each source database:
- BiGG AGPATCOA_STC_PALM_c (1-Octadecanoyl-sn-glycerol-3-phosphate O-acyltransferase (C16:0) (CoA Substrate)): Coenzyme A + 1-octadecanoyl-2-hexadecanoyl-sn-glycerol-3-phosphate = 1-octadecanoyl-sn-glycerol 3-phosphate + Palmitoyl-CoA (n-C16:0CoA)
